Category: LT
Organism: Homo sapiens
Source: CellChatDB, pathway

Members (5):
1. LTA, LTBR, TNFRSF14, TNFRSF1A, TNFRSF1B